Possible Homo sapiens genes, matched automatically to the figure's text: GRB2, SOS1, CCND1, ID1, HRAS, RASGRP3
Possible Mus musculus genes, matched automatically to the figure's text: pma, Grb2, Sos1, Ccnd1, Id1, 8L, Rasgrp3, ras

Caption: Model for PKCα-induced ERK-dependent cell cycle arrest in the intestinal epithelium.A, PKCα-induced RasGRP3–H-Ras–ERK–p21Cip1signaling. In the resting state, inactive PKCα associates with inactive Raf proteins in the cytoplasm (1); PKC agonists, such as PMA or DAG (generated by ligand induced hydrolysis of membrane phospholipids), recruit PKCα and associated Raf proteins to the plasma membrane (2); PMA/DAG also recruit RasGRP3 to the plasma membrane, where it is phosphorylated (P) and activated by membrane-localized PKCα (3); activated RasGRP3 promotes GTP-loading and activation of H-Ras (4); PKCα dissociates from Raf proteins, which can then interact with nearby activated Ras (5) for efficient activation of the ERK signaling pathway and induction of the cell cycle inhibitory molecule p21Cip1 (6) and growth arrest. B, PKCα-induced Ras–ERK–cyclin D1/Id1 signaling. PKCα also activates K- and/or N-Ras through at least one other undefined mechanism (7), leading to ERK-dependent downregulation of cyclin D1 and Id1 (8). PKCα also promotes ERK-dependent phosphorylation of SOS1 (9), which may negatively modulate SOS1 interaction with Grb2, Shc, or the EGF receptor to dampen growth factor signaling, thereby downregulating growth factor–induced cyclin D1 and Id1 and inhibiting proliferation. DAG, diacylglycerol; PMA, phorbol 12-myristate 13-acetate.
Paper: A novel antiproliferative PKCα-Ras-ERK signaling axis in intestinal epithelial cells. Navneet Kaur, et al. J Biol Chem. 2022 Jul;298(7):102121. PMC9270260, F12
Pathway figure: Novel antiproliferative PKCAlpha-Ras-ERK signaling axis in intestinal epithelial cells
